# platelet factor 4
KEGG ortholog K05407
Symbol: PF4, CXCL4

[Pathways]
  Cytokine-cytokine receptor interaction (map04060)
  Viral protein interaction with cytokine and cytokine receptor (map04061)
  Chemokine signaling pathway (map04062)

[Functional classification]
  KEGG Orthology (KO) > Brite Hierarchies > Protein families: signaling and cellular processes > Cytokines and neuropeptides
  KEGG Orthology (KO) > Brite Hierarchies > Protein families: signaling and cellular processes > Glycosaminoglycan binding proteins
  Cytokines and neuropeptides > Cytokines > Chemokines
  Glycosaminoglycan binding proteins > Heparan sulfate / Heparin > Chemokines

[Genes in model organisms]
  Homo sapiens (human): PF4, PF4V1
  Mus musculus (house mouse): Pf4
  Rattus norvegicus (rat): Pf4

[References]
  Poncz M et al. Cloning and characterization of platelet factor 4 cDNA derived from a human erythroleukemic cell line. Blood 69:219-23 (1987) PMID:3098319
